Curated chemical-gene interactions, Comparative Toxicogenomics Database
Organism: Naja naja

Effects on cell and tissue processes:
- the compound results in decreased phospholipase A2 activity (PMID 27571102)

Compound: varespladib (MeSH C117948)
